RN7SL124P (Homo sapiens): relations recorded in Comparative Toxicogenomics Database

RN7SL124P is affected by S-(1,2-dichlorovinyl)-L-cysteine [PMID 35811015]; lipopolysaccharide [PMID 35811015].